Regulon: UxuR regulon
Organism: Escherichia coli str. K-12 substr. MG1655
Source: RegPrecise 3
Regulator type: Transcription factor
Regulation mode: repressor
Size: 12 genes in 9 operons
Method: comparative genomics reconstruction; positions are relative to the first gene's start codon
Biological process: Glucuronate utilization
Effector: Glucuronate
Regulator family: GntR/Others
Regulator locus tag: b4324
Regulog: UxuR - Enterobacteriales

Regulated operons:
Operon uidA-uidB-uidC
  Sites: GAATTGGTTAACTAATCA at -62 (score 4.8); TTAAAGGTTGACCAGTAT at -42 (score 4.6)
  uidA (b1617): beta-D-glucuronidase
  uidB (b1616): glucuronide transporter
  uidC (b1615): hexuronide outer membrane porin
Operon uidR
  Site: CTATTGGTTAACCAATTT at -129 (score 5.8)
  uidR (b1618): hexuronide repressor, TetR family
Operon gntP
  Sites: AAATTGGTTAACCACATC at -177 (score 5.4); ACAATGGTTGACCAATTT at -71 (score 5.6)
  gntP (b4321): Fructuronate transporter GntP
Operon uxuR
  Site: TATTTGGTTGACCAGTTT at -173 (score 5.4)
  uxuR (b4324): D-glucuronate repressor, GntR family
Operon uxuA-uxuB
  Site: GATGTGGTTAACCAATTT at -180 (score 5.4)
  uxuA (b4322): Mannonate dehydratase (EC 4.2.1.8)
  uxuB (b4323): D-mannonate oxidoreductase (EC 1.1.1.57)
Operon exuR
  Site: AAAGTGGTATAACAAATA at -47 (score 4.7)
  exuR (b3094): exu regulon transcriptional regulator
Operon yjjM
  Site: AATGTGATTAACCAGGTC at 27 (score 3.9)
  yjjM (b4357): L-galactonate transcriptional regulator, GntR family
Operon yeiQ
  Site: AATTTATTATACCAATCT at -176 (score 4.1)
  yeiQ (b2172): paralog of D-mannonate oxidoreductase
Operon yjjN
  Site: GACCTGGTTAATCACATT at -183 (score 3.8)
  yjjN (b4358): L-galactonate oxidoreductase
